OR2C3 (Homo sapiens): relations recorded in Comparative Toxicogenomics Database
This database curates links between chemicals and genes. Its gene-to-gene pairs are inferred by rule, often only because both genes are linked to the same chemical, so the cited papers may not show a direct effect.

OR2C3 is affected by CGP 52608 [PMID 28238834]; aflatoxin B1 [PMID 27153756]; benzo[a]pyrene [PMID 27901495]; crocidolite asbestos [PMID 17331233].
OR2C3 is in a complex with RORA.